# membrane fusion protein, adhesin transport system
KEGG ortholog K12542
Symbol: lapC

[Functional classification]
KEGG Orthology (KO) > Brite Hierarchies > Protein families: signaling and cellular processes > Transporters
KEGG Orthology (KO) > Brite Hierarchies > Protein families: signaling and cellular processes > Secretion system
Transporters > Other transporters > Accessory factors involved in transport
Secretion system > Type I secretion system > Adhesin protein transporter

[Genes in model organisms]
Pseudomonas aeruginosa PAO1: PA1877

[Cross-references]
COG: COG0845
TC: 8.A.1 3.A.1.109

[References]
Hinsa SM et al. Transition from reversible to irreversible attachment during biofilm formation by Pseudomonas fluorescens WCS365 requires an ABC transporter and a large secreted protein. Mol Microbiol 49:905-18 (2003) doi:10.1046/j.1365-2958.2003.03615.x
Zhang L and Mah TF. Involvement of a novel efflux system in biofilm-specific resistance to antibiotics. J Bacteriol 190:4447-52 (2008) doi:10.1128/JB.01655-07
